# hsa-miR-6780a-5p

Organism: Homo sapiens
Source: miRTarBase
Content: experimentally tested microRNA to target interactions; genes are those of the organism named

Weak evidence from HITS-CLIP, PMID 19536157 (7):
- BTNL3 (butyrophilin like 3)
- DPYSL5 (dihydropyrimidinase like 5)
- PGPEP1 (pyroglutamyl-peptidase I)
- RBM48 (RNA binding motif protein 48)
- SCAND3 (SCAN domain containing 3)
- ZCCHC24 (zinc finger CCHC-type containing 24)
- ZNF503 (zinc finger protein 503)

Weak evidence from HITS-CLIP, PMID 22927820 (2):
SNX27, ZNF674

Weak evidence from HITS-CLIP, PMID 23313552 (89):
INMT, GP5, ANKRD40, ZNF460, ZNF708, CEP104, RAB33B, ADIPOQ, MICOS10, MOCS3, ZNF749, FUT2, SPAST, PLLP, PURB, GEMIN4, UGGT1, GPBP1, AGXT2, YME1L1, TMPRSS12, DHDDS, NCMAP, WSB1, RAB4A,
FYTTD1, LLGL1, MIER3, TES, STK38, EVI5, SYTL3, CDH7, ZNF641, C11orf58, CLCC1, ZNF681, EPG5, DTD2, SLC27A1, MED16, MRNIP, CACNG8, ZNF695, SLC1A5, FNIP1, SCNM1, FBXO45, GAPVD1, GOLGA3,
SIT1, DSN1, FOLR1, ZNF117, PIGR, SFT2D2, TACO1, ASXL2, MANSC1, ZYG11A, ZNF17, PNMA2, TTC21B, WARS1, ZNF417, FNDC3B, NUDT7, TNFRSF13C, MYADM, COX18, DHODH, QPCTL, C3, ZNF548, PJVK,
MSL2, TMEM120B, NDUFS5, KIAA1328, SLC60A1, SNRPD3, GARIN1A, ZMYM1, GPKOW, CAMLG, AGBL5, ARL10, GLUL, ATP6AP1

Weak evidence from HITS-CLIP, PMID 23706177 (21):
- ARL8B (ARF like GTPase 8B)
- BRI3BP (BRI3 binding protein)
- COX6B1 (cytochrome c oxidase subunit 6B1)
- DUSP19 (dual specificity phosphatase 19)
- EIF4A3 (eukaryotic translation initiation factor 4A3)
- EXOSC2 (exosome component 2)
- F2RL2 (coagulation factor II thrombin receptor like 2)
- IBA57 (iron-sulfur cluster assembly factor IBA57)
- IKZF3 (IKAROS family zinc finger 3)
- INTS7 (integrator complex subunit 7)
- ITGA3 (integrin subunit alpha 3)
- KAT7 (lysine acetyltransferase 7)
- PHACTR4 (phosphatase and actin regulator 4)
- PLEKHB2 (pleckstrin homology domain containing B2)
- PRIM2 (DNA primase subunit 2)
- PRXL2C (peroxiredoxin like 2C)
- SAR1A (secretion associated Ras related GTPase 1A)
- SLC11A2 (solute carrier family 11 member 2)
- SMS (spermine synthase)
- TRMT9B (tRNA methyltransferase 9B (putative))
- ZNF573 (zinc finger protein 573)

Weak evidence from HITS-CLIP, PMID 23824327 (197):
ABI2 ACAA2 ACAP2 AFG2A AGAP9 AHR AKIP1 ANGPT4 ANKFY1 APOBEC3F AQP6 ARMH3 ARSK ATF6 ATL3 ATP1B4 ATP6V1A BPNT1 CAPN7 CAPZB CBY3 CCDC77 CCL22 CCNF CD3D
CDKAL1 CEP43 CEP97 CERT1 CHMP1B CHORDC1 CLEC7A CLSTN1 COXFA4P1 CPM CPSF2 CRCP CRIPT CRKL CRTAP CSTF1 DESI1 DNAJC10 DNAL1 DOCK7 DSEL EBNA1BP2 EHD2 ERCC6L2 EXTL3
FAT3 FBXW8 FOSL2 FRRS1 GCNT4 GGCX GLP2R GPC4 HECTD3 HINT1 HOOK3 HSD17B12 IGF1 IGSF6 ING1 ITGB3 KIAA1210 KIF1C KLHL21 KLHL26 KLLN LINC00598 LONRF2 LRIG2 LRRC47
LYSET MACF1 MARCHF6 MBL2 MCF2L2 MMAB MOB1B MRO MRPS16 MSRB2 MTMR10 MYH9 NANOS1 NAV1 NDUFA7 NHLRC2 NKRF NPR1 NUDT19 NUP155 NUP43 OSBPL10 OSBPL2 PAPOLA PAQR5
PCDHB11 PCNP PDE7A PGAM5 PLCE1 PLD6 PLEKHA1 PLEKHH1 PMPCA POLR2J3 POLR3D POLR3K POPDC1 PPEF2 PPM1D PPM1L PPTC7 PRECSIT PRICKLE1 PRRG4 PTRH2 RAB36 RAP2B RASSF9 RBBP4
RBMS2 RFTN2 RHOF RMDN1 RNF24 RPH3AL RPL7L1 RRAD SCD5 SCUBE3 SGTB SLC10A6 SLC16A4 SLC19A3 SLC1A2 SLC25A34 SLC29A4 SLC38A7 SLFN12L SMAD9 SNRPD1 SNX1 SSR1 SSR3 STK4
STRIP2 SYNJ2 TASOR TBC1D19 TESMIN THAP5 TIAL1 TIMM50 TLN1 TMEM91 TMPRSS11BNL TMTC1 TNS4 TOR1AIP2 TOX4 TRAF3IP2 TRIM13 TRIM65 TRIM66 TRUB2 TTC39B TTC9C UBE2D4 UBXN2B ULBP3
UPK3BL1 UQCRQ WDR55 WDR75 WHAMM WIZ WWTR1 XKR4 ZKSCAN3 ZNF124 ZNF264 ZNF280C ZNF284 ZNF324B ZNF451 ZNF500 ZNF607 ZNF665 ZNF701 ZNF770 ZNF878 ZSCAN29

Weak evidence from HITS-CLIP, PMID 24906430 (1):
UBLCP1

Weak evidence from HITS-CLIP, PMID 27418678 (11):
ARL5C, CERS4, MAPKAPK5, MATN3, NRIP3, RAB21, RBM43, SHISA2, SOX6, TRAPPC2, TVP23C

Weak evidence from PAR-CLIP, PMID 20371350 (18):
TPCN2, ONECUT3, SLC35E2A, EXOC8, SLPI, DNAJC24, DNAH10OS, GPRC5C, IQSEC3, TRIB1, ZBTB37, PLAGL2, TFIP11, ARPC3, ETV3, SUSD1, GCFC2, HES6

Weak evidence from PAR-CLIP, PMID 21572407 (7):
TJAP1 C19orf47 TMEM33 BMP3 LY6G5B SPTLC2 KLF8

Weak evidence from PAR-CLIP, PMID 22012620 (5):
- CRIPTO3 (cripto, EGF-CFC family member 3)
- DYRK2 (dual specificity tyrosine phosphorylation regulated kinase 2)
- MBOAT2 (membrane bound glycerophospholipid O-acyltransferase 2)
- PHC1 (polyhomeotic homolog 1)
- RPRD2 (regulation of nuclear pre-mRNA domain containing 2)

Weak evidence from PAR-CLIP, PMID 22100165 (5):
AQR, BEST3, MLLT11, RAD51B, ZNF491

Weak evidence from PAR-CLIP, PMID 23446348 (41):
- ADAMTS4 (ADAM metallopeptidase with thrombospondin type 1 motif 4)
- ALG10B (ALG10 alpha-1,2-glucosyltransferase B)
- ARL5B (ARF like GTPase 5B)
- CEP20 (centrosomal protein 20)
- DFFA (DNA fragmentation factor subunit alpha)
- DNAH17 (dynein axonemal heavy chain 17)
- DNAJC8 (DnaJ heat shock protein family (Hsp40) member C8)
- DUSP28 (dual specificity phosphatase 28)
- ESCO2 (establishment of sister chromatid cohesion N-acetyltransferase 2)
- FBXW2 (F-box and WD repeat domain containing 2)
- FTO (FTO alpha-ketoglutarate dependent dioxygenase)
- GHITM (growth hormone inducible transmembrane protein)
- GNG4 (G protein subunit gamma 4)
- IRAK3 (interleukin 1 receptor associated kinase 3)
- LSG1 (large 60S subunit nuclear export GTPase 1)
- MED28 (mediator complex subunit 28)
- METTL14 (methyltransferase 14, N6-adenosine-methyltransferase non-catalytic subunit)
- NCKIPSD (NCK interacting protein with SH3 domain)
- NKAP (NFKB activating protein)
- NRF1 (nuclear respiratory factor 1)
- PDGFRA (platelet derived growth factor receptor alpha)
- PRKAR2A (protein kinase cAMP-dependent type II regulatory subunit alpha)
- RAD51 (RAD51 recombinase)
- RPP30 (ribonuclease P/MRP subunit p30)
- RRP7A (ribosomal RNA processing 7 homolog A)
- SF3B3 (splicing factor 3b subunit 3)
- SLC25A45 (solute carrier family 25 member 45)
- SUGT1 (SGT1 assembly cochaperone of MIS12 kinetochore complex)
- SUMF2 (sulfatase modifying factor 2)
- TMEM11 (transmembrane protein 11)
- TMEM167A (transmembrane protein 167A)
- TMEM41B (transmembrane protein 41B)
- TNRC6A (trinucleotide repeat containing adaptor 6A)
- UBXN2A (UBX domain protein 2A)
- XIAP (X-linked inhibitor of apoptosis)
- ZCCHC8 (zinc finger CCHC-type containing 8)
- ZFAND4 (zinc finger AN1-type containing 4)
- ZNF250 (zinc finger protein 250)
- ZNF70 (zinc finger protein 70)
- ZNF703 (zinc finger protein 703)
- ZNF860 (zinc finger protein 860)

Weak evidence from PAR-CLIP, PMID 23592263 (98):
ACADL, ADA2, ADAR, B3GALT5, BAK1, BTF3L4, CES3, CIAPIN1, CLSPN, COL5A1, CRISPLD2, CRLF3, CTDNEP1, CTNND1, CYP20A1, CYP2W1, DDX19A, DHX40, DISC1, DPH2, DPM2, EPHB2, FADS6, FBXL18, FEM1A,
GCDH, GIGYF1, HAUS3, HAVCR2, HNRNPUL1, HOXC4, ICOSLG, KANSL1, KBTBD12, KHSRP, KLHDC8A, LAX1, LRRC20, MAT2A, MAZ, MBD6, MIGA2, MLLT1, MORN4, MPLKIP, MRPL12, MYH11, NCOR2, NOA1, OPA3,
OTULINL, PDE7B, PFKFB3, PGAM4, PGM2L1, PHAX, PHF12, PIM3, PITPNA, PLXND1, PNPLA6, QDPR, RAB2B, RARA, RBM8A, RFT1, SACK1B, SCAMP4, SERAC1, SIGLEC14, SIPA1, SLC35F6, SLC7A5, SRRD, SSBP2,
TANGO2, TBXA2R, TLCD2, TM6SF2, TMEM184C, TMEM209, TMEM239, TMEM63C, TOMM20, TSPYL4, TTLL1, TTLL9, UBE2B, UST, WNT7B, XRCC6, YAE1, ZFP69B, ZNF317, ZNF394, ZNF490, ZNF557, ZNF584

Weak evidence from PAR-CLIP, PMID 24398324 (3):
SNTN, KRT8, H2BC5

Weak evidence from PAR-CLIP, PMID 26701625 (67):
ADRM1, AGAP1, AHDC1, ALDOA, BCL2L1, BICDL1, C11orf98, C17orf75, CDCP1, CDKN1A, CHST1, CLEC17A, CRY2, CSNK1D, DUSP4, EIF1AD, FAHD1, FURIN, GEN1, GPRC5A, GTF3C1, HMGA1, IP6K1, KCNK5, KDM2A,
KLC2, KLHDC10, KLHL36, MICB, MICOS10-NBL1, MYO18A, MYPN, NACC1, NBL1, NCEH1, NPTXR, NTSR1, PCCB, PEAK1, PELP1, PGAM1, PGBD4, PHC2, PLCD3, PPP2R1A, PSME3, RAB1B, RNF187, RPAP1, SART3,
SETD7, SLC5A5, SMC1A, SPEM1, SUPT7L, TCTN2, TERF1, TGFBR3L, TRMU, TSKU, ULK2, YWHAZ, YY1, ZBTB3, ZNF560, ZNF587, ZNF726

Weak evidence from PAR-CLIP, PMID 27292025 (88):
ABCG8 ASPA BCL10 BKGD C6orf132 CDC42EP4 CDR1 CGNL1 CNBP CRPPA CYP51A1 CYTH2 DMKN DNTTIP2 EEF2K ESF1 FAM151B FAM241A FBXO48 FDXACB1 FOXK1 FOXP4 GCNT3 GINM1 GIPC1
GNAI3 GNPTG HEXA HOMEZ IGSF8 INTS13 LRRC3C MDM2 MRPS23 MSMO1 MYOM2 NFAT5 NOL9 NPC1L1 OCIAD2 PDZD8 PLEKHG3 POTEG POTEM PPFIBP1 PPP1R12B PPP1R3G PRR5-ARHGAP8 PTK6 RAB5B
RANBP6 RASA4 RDH10 REEP3 RESF1 RIF1 RPL18A S1PR2 SCO1 SCRG1 SENP5 SERTAD1 SP140L SPATA2 SRSF7 STX3 STYX TCF23 TGS1 TMED10 TNNI1 TRAPPC2B TRIM72 TRMO TTL
TXNDC16 TYRO3 USP6NL VPS53 WFDC8 XTBD1 YES1 YPEL2 YWHAB ZNF329 ZNF713 ZNF790 ZSCAN22
